# NifA - Rhodospirillales

Organism: Rhodospirillales
Source: RegPrecise 3
Regulator type: Transcription factor
Regulation mode: activator
Genomes: Gluconacetobacter diazotrophicus PAl 5 (30 genes); Azospirillum sp. B510 (28 genes); Rhodospirillum rubrum ATCC 11170 (27 genes); Magnetospirillum magnetotacticum MS-1 (30 genes); Magnetospirillum magneticum AMB-1 (28 genes); Rhodospirillum centenum SW (22 genes)
Most common sites: TGTGCGGAATCCGACA, TGTTGCAACCCCAACA, TGTCGGGGATGCGACA, TGTCGCATCCCCGACA, TGTTGGGGTTGCAACA, TGTCGGATTCCGCACA

Regulated gene orthologs, most conserved first:
- nifB (Nitrogenase FeMo-cofactor synthesis FeS core scaffold and assembly protein NifB): 6 of 6 genomes (Gdia_1576, AZL_022470, Rru_A0994, Magn03009032, amb1583, RC1_3690)
- nifZ (Nitrogen fixation protein NifZ): 6 of 6 genomes (Gdia_1573, AZL_022510, Rru_A0997, Magn03009030, amb1582, RC1_3688)
- nifT (Nitrogen fixation protein nifT): 6 of 6 genomes (Gdia_1572, AZL_022540, Rru_A0998, Magn03009029, amb1581, RC1_3687)
- iscN (Fe-S cofactor nitrogenase synthesis protein IscN): 6 of 6 genomes (Gdia_1560, AZL_006570, Rru_A2271, Magn03009011, amb1563, RC1_0480)
- nifV (Homocitrate synthase (EC 2.3.3.14)): 6 of 6 genomes (Gdia_1557, AZL_006540, Rru_A2269, Magn03009010, amb1562, RC1_3693)
- nifW (Nitrogenase-stabilizing/protective protein nifW): 6 of 6 genomes (Gdia_1556, AZL_006520, Rru_A2268, Magn03009009, amb1561, RC1_3694)
- nifH (Nitrogenase (molybdenum-iron) reductase and maturation protein NifH): 6 of 6 genomes (Gdia_1570, AZL_007710, Rru_A1010, Magn03009022, amb1574, RC1_3683)
- nifD (Nitrogenase (molybdenum-iron) alpha chain (EC 1.18.6.1)): 6 of 6 genomes (Gdia_1569, AZL_007700, Rru_A1011, Magn03009020, amb1573, RC1_3682)
- nifK (Nitrogenase (molybdenum-iron) beta chain (EC 1.18.6.1)): 6 of 6 genomes (Gdia_1568, AZL_007690, Rru_A1012, Magn03009019, amb1572, RC1_3681)
- nifE (Nitrogenase FeMo-cofactor scaffold and assembly protein NifE): 6 of 6 genomes (Gdia_1567, AZL_007660, Rru_A2286, Magn03009017, amb1569, RC1_3680)
- nifX (Nitrogenase FeMo-cofactor carrier protein NifX): 6 of 6 genomes (Gdia_1565, AZL_007640, Rru_A2284, Magn03009015, amb1567, RC1_3679)
- PF03270 (Conserved hypothetical protein, probably related to nitrogen fixation protein): 6 of 6 genomes (Gdia_1564, AZL_007630, Rru_A2283, Magn03009014, amb1566, RC1_3678)
- fdxN (4Fe-4S ferredoxin, nitrogenase-associated): 5 of 6 genomes (Gdia_1575, AZL_022480, Rru_A0995, Magn03009031, RC1_3689)
- sir2 (Conserved hypothetical protein): 5 of 6 genomes (Gdia_1571, Rru_A0999, Magn03009028, amb1580, RC1_3686)
- nifN (Nitrogenase FeMo-cofactor scaffold and assembly protein NifN): 5 of 6 genomes (Gdia_1566, AZL_007650, Rru_A2285, Magn03009016, amb1568)
- fdxB (Nitrogenase specific ferredoxin III protein FdxB): 5 of 6 genomes (Gdia_1562, AZL_007610, Rru_A2282, Magn03009013, amb1565)
- nifQ (Nitrogenase FeMo-cofactor synthesis molybdenum delivery protein NifQ): 5 of 6 genomes (Gdia_1561, Rru_A2281, Magn03009012, amb1564, RC1_0481)
- fixB (Electron transfer flavoprotein, beta subunit): 4 of 6 genomes (Gdia_1555, AZL_006470, Rru_A2267, RC1_3695)
- fixA (Electron transfer flavoprotein, alpha subunit): 4 of 6 genomes (Gdia_1554, AZL_006480, Rru_A2266, RC1_3696)
- fixC (Electron-transferring-flavoprotein dehydrogenase): 4 of 6 genomes (Gdia_1553, AZL_006490, Rru_A2265, RC1_3697)
- fixX (Ferredoxin-like protein, FixX): 4 of 6 genomes (Gdia_1552, AZL_006500, Rru_A2264, RC1_3698)
- PF01816 (Leucine-rich FeS4 cluster domain protein): 3 of 6 genomes (Gdia_1574, AZL_022500, Rru_A0996)
- nifU (Iron-sulfur cluster assembly scaffold protein NifU): 3 of 6 genomes (Gdia_1559, AZL_006560, RC1_0479)
- nifS (Cysteine desulfurase (EC 2.8.1.7), NifS subfamily): 3 of 6 genomes (Gdia_1558, AZL_006550, RC1_0478)
- PF05082 (Conserved hypothetical protein, probably related to nitrogen fixation protein): 3 of 6 genomes (Gdia_1563, AZL_007620, RC1_3677)
- draT (NAD(+)--dinitrogen-reductase ADP-D-ribosyltransferase (EC 2.4.2.37)): 3 of 6 genomes (Rru_A1009, Magn03009023, amb1575)
- draG (ADP-ribosylglycohydrolase (EC 3.2.-.-)): 3 of 6 genomes (Rru_A1008, Magn03009024, amb1576)
- PF03960 (Nitrogenase-associated protein): 3 of 6 genomes (Rru_A1007, Magn03009025, amb1577)
- rnfX (Periplasmic protein, probably involved in maturation of Rnf complex): 2 of 6 genomes (Magn03008147, amb2611)
- rseC (Sigma factor RpoE regulatory protein RseC): 2 of 6 genomes (Magn03008146, amb2612)
- rnfA (Electron transport complex protein RnfA): 2 of 6 genomes (Magn03008145, amb2613)
- rnfB (Electron transport complex protein RnfB): 2 of 6 genomes (Magn03008144, amb2614)
- rnfC (Electron transport complex protein RnfC): 2 of 6 genomes (Magn03008143, amb2615)
- rnfD (Electron transport complex protein RnfD): 2 of 6 genomes (Magn03008142, amb2616)
- rnfG (Electron transport complex protein RnfG): 2 of 6 genomes (Magn03008141, amb2617)
- rnfE (Electron transport complex protein RnfE): 2 of 6 genomes (Magn03008140, amb2618)
- rnfH (Electron transport complex protein RnfH): 2 of 6 genomes (Magn03008139, amb2619)
- modA (Molybdate ABC transporter,substrate-binding protein): 1 of 6 genomes (Gdia_1579)
- modB (Molybdate ABC transporter, permease protein): 1 of 6 genomes (Gdia_1580)
- modC (Molybdate ABC transporter, ATP-binding protein): 1 of 6 genomes (Gdia_1581)
- rpoN (RNA polymerase sigma-54 factor RpoN): 1 of 6 genomes (Gdia_1582)
- modD (Molybdenum transport system protein ModD): 1 of 6 genomes (Gdia_1551)
- AZL_022490 (Hypothetical protein): 1 of 6 genomes (AZL_022490)
- nifS2 (Cysteine desulfurase (EC 2.8.1.7), NifS subfamily): 1 of 6 genomes (AZL_022530)
- fer2 (Ferredoxin, 2Fe-2S (AaFd4)): 1 of 6 genomes (AZL_a04200)
- nifP (Serine O-acetyltransferase (EC 2.3.1.30)): 1 of 6 genomes (AZL_006530)
- iscU (Nitrogen fixation protein IscU): 1 of 6 genomes (Rru_A2270)
- ahpC (Alkyl hydroperoxide reductase protein C (EC 1.6.4.-)): 1 of 6 genomes (Rru_A2897)

Biological process: Nitrogen fixation
Regulator family: Fis
